Pathway: peptidoglycan recycling
Organism: Rhodopseudomonas palustris (strain BisB18)

Class: Cell wall biogenesis

Member: Anhydro-N-acetylmuramic acid kinase, gene anmK (RPC_2844), UniProt Q213P4, EC 2.7.1.170
  1,6-anhydro-N-acetyl-beta-muramate + ATP + H2O = N-acetyl-D-muramate 6-phosphate + ADP + H(+) [RHEA:24952]
  Function: Catalyzes the specific phosphorylation of 1,6-anhydro-N-acetylmuramic acid (anhMurNAc) with the simultaneous cleavage of the 1,6-anhydro ring, generating MurNAc-6-P. Is required for the utilization of anhMurNAc either imported from the medium or derived from its own cell wall murein, and thus plays a role in cell wall recycling.
  Evidence for the pathway: by sequence model
